MNXR177225: RXN-8411.c

Reaction: (9Z,12Z)-octadecadienoate = (8E,10E,12Z)-octadecatrienoic acid
Not balanced or not checked.
Compounds:
- (9Z,12Z)-octadecadienoate (MNXM1108069; chebi:30245), C18H31O2, charge -1, SMILES CCCCC/C=C\C/C=C\CCCCCCCC(=O)[O-]
- (8E,10E,12Z)-octadecatrienoic acid (MNXM16502; chebi:86148), C18H30O2, charge 0, SMILES CCCCC/C=C\C=C\C=C\CCCCCCC(=O)O

The same reaction in each source database:
- ModelSEED rxn24906 (RXN-8411.c): Linoleate = 2 H+ + calendate
